Tetrachlorodibenzodioxin (part 4 of 41)
Mus musculus, Comparative Toxicogenomics Database, MeSH D013749

- Adnp, Alx3, Arid3a, Atf7, Barx1, Batf2, Carf, Cdkn2a, Cdx1, Cited1, Cited2, Creb3, Creb3l2, Creb3l3, Crebl2, Crebrf, Csrnp1, Dbp, Dlx3, Dmbx1, Dmrtc2, Elf1, Elf2, Elf3, Elf4, Elk3, Emx1, Erf, Esrra, Esrrb, Ets2, Etv3, Foxc1, Foxc2, Foxf1, Foxj2, Foxj3, Foxk1, Gata2, Gata4, Gata6, Glis3, Gpbp1, Hand1, Hhex, Hmg20b, Hoxa1, Hoxa10, Hoxa13, Hoxa3, Hoxa6, Hoxa7, Hoxb4, Hoxc6, Hoxd4, Irf2, Irx1, Irx2, Isl1, Jdp2, Klf11, Klf6, Lcor, Maf, Mecp2, Mef2a, Mef2d, Meis1, Mitf, Mtf1, Nanog, Nfia, Nfic, Nfix, Nkx2-5, Nkx6-3, Nr0b1, Nr2f2, Nr3c2, Nr5a2, Pbx2, Pitx1, Pou4f1, Ppard, Pparg, Rarb, Rora, Satb2, Sim2, Smad1, Smad2, Smad3, Ss18l1, Stat5a, Stat5b, Stat6, Tbx15, Tbx2, Tbx3, Tcf20, Tead1, Tead4, Tfeb, Thra, Thrb, Tlx3, Tsc22d4, Vax2, Zbtb16, Zbtb17, Zbtb24, Zbtb38, Zbtb7b, Zfp174, Zhx3, Zkscan1, Zkscan14, Zkscan6, Zscan2, Zxdc (PMID 24058054)
- Adgb, Adh1, Agpat1, Alg12, Ank1, Atp5if1, Blvrb, Bmp6, Cds1, Cds2, Ciao1, Cmas, Cox10, Cox15, Cyb5d2, Cyb5r4, Cybb, Cyp20a1, Cyp26b1, Cyp27b1, Cyp2a4, Cyp2ab1, Cyp2b13, Cyp2b9, Cyp2c65, Cyp2j13, Cyp39a1, Cyp4a14, Cyp4a31, Cyp4f18, Cyp4f41-ps, Cyp4x1, Dgcr8, Dnm2, Dpagt1, Elovl7, Epb42, Erfe, Fa2h, Fbxl5, Fech, Gdf2, Gpam, Gucy1a1, Gucy1b1, Heph, Hsd17b7, Iba57, Il7r, Isca1, Iscu, Meltf, Mgst3, Naalad2, Napsa, Nfs1, Noct, Nos1, Nos2, Picalm, Pigw, Prkaa2, Prkag3, Ptgis, Pxdn, Rep15, Sfxn3, Slc11a1, Slc25a24, Slc25a37, Slc29a4, Slc2a13, Slc48a1, Sult1e1, Sult2a1, Ttc7, Ube2o, Ugt1a8 (PMID 28213091)
- Adnp2, Batf, Batf3, Bcl11a, Bnc2, Casz1, Cenpa, Cenps, Dlx4, Fli1, Fosl2, Foxn2, Glis1, Hmx1, Hoxb3, Id4, Ikzf1, Jazf1, Litaf, Ltf, Mbd4, Mecom, Meis3, Mis18bp1, Mlxip, Msx1, Mta3, Nfatc2, Nfya, Pou2f2, Prdm1, Prdm16, Rarg, Rit1, Setbp1, Six4, Smad6, Sp100, Sp110, Sp140, Spic, St18, Tfec, Trerf1, Tshz3, Tulp2, Zbtb47, Zfp105, Zfp202, Zfp217, Zfp239, Zfp248, Zfp268, Zfp366, Zfp382, Zfp385a, Zfp418, Zfp423, Zfp518b, Zfp52, Zfp532, Zfp677, Zfp710, Zfp750, Zfp786, Zfp808, Zfp810, Zfp811, Zfp827, Zfp872, Zfp984, Zfp992, Zfp994 (PMID 37172768)
- Acp5, Acsl1, Alox12b, Bcl6, Blnk, Calm4, Capg, Cldn1, Clic3, Dsc1, Ech1, Elf5, Ell2, Endou, F3, Fgfbp1, Fkbp5, Glrx, Gsn, Hdc, Hipk2, Hk2, Hsd11b1, Hspa1a, Il36rn, Itpr2, Ivl, Jup, Kcnj15, Klf13, Klf3, Klk8, Krt13, Krt17, Krt19, Krt6a, Krt8, Krt84, Krtap13, Lgals3, Lgals7, Loricrin, Ly6d, Ly6g6c, Mab21l2, Mal, Map3k6, NDR1, Osbpl5, Pcsk6, Pdzk1ip1, Perp, Pkp1, Pkp3, Plec, Plxnb2, Ppl, Psca, S100a6, Scel, Selenbp1, Serpinb2, Serpinb5, Serpinb6b, Slc2a1, Spint1, Sprr1a, Sprr1b, Sult2b1, Tfap2c, Wnt4 (PMID 17035482)
- Akr1c18, Ankrd12, Atp23, Bex4, Bhlhe41, Cacfd1, Chmp4c, Col4a2, Erlin1, Eva1b, F2r, Fam110c, Fam177a, Fam241a, Fdx1, Gadd45gip1, Gdap10, Gpr137c, H2aj, H4c14, Mblac2, Mir6240, Mrps24, Mup-ps14, Ndufaf8, Niban2, Pcyox1l, Pde1a, Pls1, Pnn, Ppat, Rab11fip4, Rapgef4os1, Raph1, Rnaseh2c, Rnf145, Rnf207, Rnf39, Samd9l, Scamp5, Slc16a7, Slc35f2, Spc24, Stap1, Stim2, Tctn3, Tmtc2, Tpgs1, Tut4, Vps13a, Zfp503, Zfp54, Zfp760, Zfp771, Zfp788, Zfp930, Zfp966 (PMID 28922406)
- Adh7, Arnt, Casp9, Ccna2, Ccnf, Cdc6, Cdk1, Cdkn2c, Cdkn2d, Chek1, Chi3l1, Cldnd1, Clu, Dnmt1, E2f1, E2f3, Eef1a2, Foxm1, Fzd1, Fzd8, Galnt10, Gpaa1, Gpc1, Hdac7, Ikbkg, Il1r1, Incenp, Irf1, Mcm2, Mcm7, Pcnt, Plk1, Pola1, Prc1, Prim2, Prkaca, Rad51, Rara, Rbl1, Rrm2, Rxra, Serpina3n, Timp2, Tk1, Tmem45a, Top2a, Tyms, Vcl, Vdr (PMID 15667827)
- Bad, Bax, Bcl2l1, Birc2, Birc3, Casp1, Casp14, Casp2, Casp3, Casp4, Casp7, Casp8, Cdkn1a, Cflar, Cradd, Csf3, Daxx, Ei24, Gadd45a, Hgf, Il10, Il12a, Il15, Il1b, Il5, Il7, Il9, Lta, Map3k14, Mdm2, Nfkb1, Pdgfa, Rb1, Ripk1, Tnf, Tnfrsf10b, Tnfrsf1a, Tnfrsf1b, Tnfsf10, Traf2, Traf3, Traf6, Traip, Vegfa, Vegfb, Vegfc, Vegfd (PMID 12167310)
- Acaa1a, Akr1b8, Angptl4, Ap2b1, Babam2, Bhlhe40, Btg1, C1qa, C1qb, Cd53, Cdc37, Cldn3, Clk3, Cyp2j9, Ddit3, Enpp2, Errfi1, Fabp4, Fkbp1a, G6pdx, Gng11, Gtf2f1, Gzma, H2-Aa, Hmox1, Homer2, Igfbp1, Lgals8, Lmna, Mmp23, Msmo1, Nrep, Nsmf, Orm1, Pola2, Por, Prelp, Retsat, Sfxn1, Skap2, Slc12a7, Tfam, Tgm1, Tob1, Zdhhc7 (PMID 16960034)
- Abi3, Abr, Asb2, Bach2, Blk, Bst1, Cd96, Cdk19, Cmtm7, Creb5, Dap, Dhrs11, Dusp14, Ece1, Fanca, Gas7, Gchfr, Glipr1, Glipr2, Gpr68, Hpgds, Mlkl, Nfatc1, Osbpl8, P2ry13, Pfkp, Pik3cd, Pik3r5, Plekha5, Plxnc1, Ptpn6, Reck, Retreg1, Rhoq, Runx3, Septin9, Slfn1, Synj2, Tdrd7, Tmem50b, Tph1, Ubald2, Zdhhc14 (PMID 20819909)
- Akr1c14, Angptl2, Antxr2, Cndp2, Creb3l1, Dab2, Ddit4, Erbin, Fig4, Fosl1, Foxq1, Gch1, Gdnf, Gja1, Grem1, Gsdme, Hspa4l, Jak1, Kif21a, Klf5, Klf9, Ktn1, Larp1b, Lif, Lrig1, Maff, Mnt, Ndrg1, Nedd4l, Nfatc4, Peg3, Pik3r1, Pmm1, Ptx3, Sgk1, Slc14a1, Smc5, Spsb1, Tcf21, Tshz1, Tslp, Usp53, Zcchc3 (PMID 18691609)
- Abt1, Actl7b, Ak4, Apol11b, Arb2a, Arhgdib, Atp2b2, AV039307, Bbs10, Cab39l, Dolk, Echdc2, Enox1, Fabp3-ps1, Fbxo38, Fez2, Fkrp, Fra10ac1, Gatc, Gemin2, Gna13, Grm7, Gvin-ps3, H2bc6, H4c16, Hdac11, Lrrc75a, Mapk8, Med17, Mrpl34, Piga, Rpl30-ps10, Rpl30-ps9, S100a10, Serpina3f, Sox21, Sptssa, Tab1, Tmem64, Tpk1, Vwa8, Xlr4b (PMID 31961203)
- Abcg8, Adam6b, Arxes1, Asic5, B3galt6, Vma22, Chdh, Cks2, Ackr3, Dynlt4, Gtf2b, Immp1l, Lhpp, Lipg, Nudt10, Onecut1, Or10v5, Or1e22, Or2m13, Or2w1, Or5p1, Or8g55, Phospho1, Psat1, Rpl10a, Shroom1, Slc35g1, Smcp, Sun3, Tapt1, Tm4sf4, Tns2, Triap1, Ugt1a10, V1rd19, Vmn1r229, Vmn1r230, Vmn2r34 (PMID 25975270)
- Apoe, B2m, Bcl2a1b, Bnip3, Capn2, Ccl19, Ccl21b, Ccl25, Cd274, Cd74, Cd83, Ctla2a, Cxcl9, Fcer1g, Fcgr2b, Fcgr3, Gem, Gpx1, Gsto1, H2-DMa, H2-Ea, H2-Oa, Hck, Ifi204, Il10rb, Klrd1, Mapkapk2, Nampt, Pf4, Plau, Tnfrsf4, Tsc22d1, Tyrobp, Vcam1, Vim (PMID 21041162)
- Atp5f1d, Atp5mc2, Atp5mc3, Atp5pb, Atpaf1, Cox4i2, Cox6b1, Cox7a2, Cox7b, Cyc1, Ndufa10, Ndufa11, Ndufa12, Ndufa2, Ndufa3, Ndufa8, Ndufaf1, Ndufaf2, Ndufb10, Ndufb11, Ndufb2, Ndufc2, Ndufs1, Ndufs2, Ndufs3, Ndufv3, Sco1, Slc25a14, Slc25a27, Uqcr11, Uqcrc1, Uqcrc2, Uqcrfs1, Uqcrq (PMID 20399798)
- Abcd2, Adgrg3, Arl5a, Cux2, Cxcl11, Dclre1c, Dmbt1, Dpt, Gtf2ird1, Hnf1b, Kcnj10, Lrrc8c, Meiob, Nags, Neurl3, Nqo2, Pgap1, Postn, Rfx7, S1pr3, Sap30, Sinhcaf, Slc18a2, Snx30, Tbc1d31, Tnfaip8l3, Ttn, Usp18, Zfp395, Zfp931 (PMID 21889950)
- Adipor2, Ak7, C4bp, Ccr9, Gas2l3, Heg1, Hic1, Hspa4, Ikzf2, Jakmip1, Lekr1, Lpar6, Mpzl2, Nfkbia, Nop58, Nolc1, Npas2, Ppm1h, Prkacb, Prkg1, Rad23b, Rasgrp1, Rcbtb2, Scn4b, Slc66a3, Ston2, Synm, Tgfbr1, Upk1b (PMID 20159946)
- Aadac, Adm, Apoa1, Ccdc63, Cd244a, Epha8, Fbxw15, Fshb, Gpr141, Gpr17, Gpr82, Grm6, Irs3, Isg15, Kbtbd12, Krt4, Nkx2-3, Nkx6-2, Nrip3, Otol1, Prg4, Ptprq, Rbp2, Rhox2c, Stpg3, Tecta, Vxn, Wnt7a (PMID 39401686)
- Amy1, Angptl3, Ap4e1, Cd24a, Cox6a1, Cyp2c29, Cyp4a12a, Dgcr2, Fgfr1op2, H6pd, Hectd2, Hnrnpa1, Hsd17b2, Htatip2, Id2, Lcn2, Pex11a, Pik3ap1, Rpl29, Rps15, Saa1, Saa3, Saa4, Sh3yl1, Slc25a33, Slc35d1, Syngr2, Them4 (PMID 17949056)
- Ago2, Mir128-1, Mir128-2, Mir147, Mir192, Mir194-1, Mir1963, Mir212, Mir215, Mir217, Mir221, Mir223, Mir27a, Mir29c, Mir300, Mir362, Mir448, Mir451b, Mir467a-1, Mir511, Mir6909, Mir6933, Mir7078, Mir770, Mir8105, Rbms1, Trp53i11 (PMID 37854252)
- Ano2, Cacng5, Cdk5r1, Cdk5r2, Crmp1, Dcx, Doc2a, Dpysl3, Dpysl4, Dpysl5, Emid1, Eomes, Ephb2, Fabp7, Fam124a, Gpr153, Kif21b, Marcksl1, Mex3a, Ncan, Pcdhga3, Pdyn, Sox1, Tmem229b, Tuba1a, Zfp46 (PMID 33956508)
- Ctnnb1, Dlx2, Fgfr1, Fst, Irf6, Irx3, Lama2, Lama4, Lamb3, Lamc2, Lef1, Mmp9, Pax9, Pcdhga10, Pitx2, Prrx1, Ror2, Runx2, Ski, Smo, Snai2, Tac1, Tnfrsf19, Trp63, Wnt10a (PMID 17586704)
- Adam19, Adam21, Adam8, Adamts1, Adamts15, Adamts20, Adamts9, Atp1a3, Cacna1i, Ccl12, Ccl7, Ccr7, Cxcr1, Cxcr2, Fgf23, Kcne4, Mmp15, Mmp25, Pck1, S100a11, Slc4a8, Trf, Xcl1 (PMID 29673856)
- Acta1, Alb, Anxa1, Arf4, Cct2, Cyp3a11, Fabp1, Gjb2, Id1, Id3, Lbp, Matr3, Mup1, Mup5, Pcna, Pcp4, Rhob, Serpina1c, Snai1, Srsf1, Srsf3, Ube2e1 (PMID 15591033)
- Acta2, Aldoc, Arcn1, Atm, Col6a3, Ddx3y, Eif2s3y, Gria2, Hbb-b1, Lox, Mapt, Matn4, Myt1l, Neurod6, Nfib, Nnt, Penk, Ppp2r2b, Sst, Tgds (PMID 16922920)
- Acy1, Atosb, Aup1, Ccdc85b, Cenpx, Cetn4, Fbxo21, Fgd5, Gpr35, Nphp1, Pla2g2c, Rbp4, Rgs9, Sfr1, Srpra, Tbcel, Tspan7, Utp25, Ypel1 (PMID 23994337)
- Adamdec1, Arhgap31, Atf3, Bhlha15, Csf2rb2, Cyp4f16, Dpf3, Gng4, H2-D1, Hspa2, Iffo2, Kcnq2, Meig1, Ngp, Plcb2, Saa2, Sgsh, Tbl2, Tuba3a (PMID 16891777)
- Adamts14, Ccl4, Cdh1, Cdh2, Col4a3, Col4a4, Cxcl16, Gfpt2, Gulo, Loxl1, Loxl2, Loxl3, Pgm1, Plat, Prodh, Selp, Tgm2, Tgm3, Vcan (PMID 27562557)
- Acp3, Bcl9, Cd52, Ctxn1, Emp3, Ifit3, Il10ra, Il12rb1, Itgb7, Klf2, Or4x11, Ret, S100a4, S1pr1, Ssxb2, Tm9sf4, Vps25, Zcchc2 (PMID 17337447)
- Aph1b, Atoh8, Ccl21a, Chd7, Chst2, Dclk3, Fmo3, Ghitm, Hunk, Jag1, Mrpl47, Nat8f5, Nptx1, Nrg4, Pomp, Tnfaip8l1, Tuba8, Txn1 (PMID 16214954)
- Boc, Cd27, Col18a1, Fam229b, Hey2, Itgb3, Jag2, Map6, Mcf2l, Mtss2, Myo6, Pde4c, Psd2, Rab1a, Rnd2, Sec31b, Trim34b, Tvp23a (PMID 27913140)
- C3, Mat1a, Mir143, Mir15a, Mir15b, Mir16-1, Mir16-2, Mir191, Mir20a, Mir20b, Mir21a, Mir22, Mir26a-1, Mir26a-2, Mir31, MIR92A, Mirlet7f-1, Tat (PMID 37318321)
- Cacng4, Ccn1, Csnk1a1, Dbf4, Espl1, Gk, Gla, Gsta5, Igfbp4, Kif23, MT1E, Mthfd2, Mybl2, Ncaph, Pgrmc1, Poc1a, Smtn, Ube2c (PMID 21496263)
- Asrgl1, Ccl6, Ceacam1, Cxcl10, Epdr1, Iars1, Lhx1, Nrip1, Phlda3, Pilra, Pycard, Rap1gap2, Sash3, Spc25, Tm6sf1, Tubb6, Ubr4 (PMID 23238561)
- Bcl2l11, Casp6, Cbr3, Cd44, Fabp5, Gadd45b, Gcnt2, Gna12, Gstp2, H2-Ab1, H2-Eb1, Hes6, Lpl, Lrp2, Ly6a, Myc, Slc27a2 (PMID 15800033)
- Acsbg1, D19Ertd744e, Dock2, Map10, Mtss1, Myh10, Pldi, Sik1, Sox7, Spout1, Tmprss11d, Tpmt, Usp42, Yy1, Zfp281 (PMID 25270620)
- Aars1, Asns, Atf4, Dctn2, Hspa8, Inpp5a, Kcne3, Kpna6, Manf, Nme1, Odc1, Serpinh1, Slc25a5, Trmt10b (PMID 16467188)
- Abcg1, Agpat4, Apobec3, Cav1, Cav2, Cers4, Cers5, Cers6, Degs2, Gpat3, Gpihbp1, Lpin3, Pnpla2, Sptlc2 (PMID 28238261)
- Ccl1, Col13a1, Col6a1, Col9a2, Cyp2e1, Edn1, Fbp1, Gli2, Il1r2, Mmp13, Mmp14, Ncf4, Tbxa2r, Vldlr (PMID 16120747)
- Arl4d, Btg2, Celf5, Cyp11a1, Dlx5, Egr1, Egr2, Egr3, Kank1, Notch3, Qki, Rnpc3, Snrpb2 (PMID 16962184)
- Ccl9, Clec4d, Ctsg, Ctsl, Cxcl2, Fn1, Hp, Lilrb4a, Lyz2, Mt1, S100a8, S100a9, Scin (PMID 16114106)
- Aif1l, Cdkn2b, Elovl5, Jund, Lrrc39, Lrrc59, Pak1ip1, Rrp1b, Slc20a1, Ugt1a2, Zfp36l1, Zfp672 (PMID 16611356)
- Arhgef6, Atf2, Cidec, Cpox, Osmr, Pdgfrl, Prkcd, Ramp3, Son, Tnc, Tspan8, Xdh (PMID 15251184)
- Ass1, Cd14, Cgref1, Dio3, Dok1, Eef2, Pals2, Pard6g, Scmh1, Slit2, Tmeff2, Tnfaip3 (PMID 32553695)
- Cyp4a10, Etnk1, G6pc1, Gstm2, Gstm3, Gstm4, Gstm6, Slc25a30, Timp3, Ube2e2, Wnt2, Xlr3a (PMID 18172886)
- Apob, Clps, Dgat1, Dgat2, Hk3, Ldlr, Mogat1, Mogat2, Pnliprp1, Slc27a3, Slc27a4 (PMID 22539624)
- Bcl2l2, Bid, Ltbr, Mcl1, Myd88, Naip1, Naip5, Tnfrsf8, Tnfsf14, Tnfsf4, Trp53 (PMID 14718646)
- Ccnd1, Col19a1, Col3a1, Col4a5, Col8a1, Dcn, Gas6, Ier3, Mmp2, Tgfb2, Tgfb3 (PMID 14728982)
- Cd70, Chek2, Cideb, Dapk2, Dffb, Hus1, Rpa1, Tnfrsf9, Tnfsf11, Tnfsf8, Tnfsf9 (PMID 15310856)
- Bmp4, Cp, Cxcl1, Cxcl12, Cxcl5, Emp1, Fgfr2, Gadd45g, Ifnar2, Klf4 (PMID 16054899)
- Bcl3, Ccr4, Ccr5, Cd28, Ctla4, Gata3, Il12rb2, Stat4 (PMID 18684927)
- Clec7a, Dysf, Fabp12, Fcgr1, Irf8, Ltb, Mfge8, Tgfbr2 (PMID 21851831)
- Acly, Fasn, Fgf21, Mki67, Ppargc1a, Scd1, Srebf1 (PMID 21846477)
- Alcam, Bicd2, Elk1, Mtmr7, Psma1, Sema3c, Ubr2 (PMID 19684285)
- Cd160, Icos, Il22, Kit, Klrb1b, Klrb1f, Rbl2 (PMID 16102516)
- C3ar1, Ccr3, Cd80, Cxcl3, Relb, Sra1 (PMID 23999131)
- Pdgfra, Src, Stat1, Stat3, Tgfa, Tgfb1 (PMID 14708085)
- Alas1, Cth, Cyp2a5, Fth1, Gclm (PMID 18163543)
- Bok, Dapk1, Iap2, Tnfrsf11b, Traf5 (PMID 15972635)
- Cox5a, Cyba, Hsd17b10, Ighm, Trmt1 (PMID 23864506)
- Abcc2, Abcc3, Abcc5, Abcc6 (PMID 15833929)
- Atp12a, Cyfip2, Ndrg4, Usp12 (PMID 19759094)
- Ikbkb, Irs1, Slc2a4, Socs3 (PMID 17407152)
- Ugt1a1, Ugt1a7c, Ugt1a9, Ugt2b35 (PMID 19144771)
- Adi1, Egf, Oxtr (PMID 20044593)
- Ccl5, Ccr1, Cx3cr1 (PMID 26377647)
- Crip2, Il1a, Slc22a7 (PMID 24713691)
- Cry2, Mt2, Per2 (PMID 18295293)
- Csf2rb, Ctsd, Hrk (PMID 11879969)
- Eif4ebp2, Rgs10, Slc15a2 (PMID 15652763)
- Fgf10, Igfbp5, Tbx5 (PMID 26139165)
- Foxp3, Ido1, Ido2 (PMID 18694728)
- Igfbp6, Il5ra, Rela (PMID 11804338)
- Ncam1, Nme4, Twist1 (PMID 21167638)
- Trpm8, Ugt1a6b, Ugt1a7c (PMID 18372398)
- Ugt1a5, Ugt2b34, Ugt2b36 (PMID 19474220)
- Abcb11, Cyp7a1 (PMID 21095216)
- Acaa2, Iigp1 (PMID 11906171)
- Adgre1, Ccl2 (PMID 17320037)
- Adipoq, Slc27a1 (PMID 22977169)
- Ahrr, Pomc (PMID 12520768)
- Airn, Snrpn (PMID 23142538)
- Aldh1a7, Aldh1b1 (PMID 17998271)
- Alox5, Ltb4r1 (PMID 28487374)
- Btrc, Cbl (PMID 39880321)
- Cebpb, Cebpd (PMID 14505802)
- Cox4i1, Ryr1 (PMID 18172213)
- Cryz, Gsta2 (PMID 15297030)
- Cyp1a2, Ugt1a6a (PMID 11043581)
- Cyp2b10, Nr1i3 (PMID 17627975)
- Enam, Itgam (PMID 22749964)
- Fmo1, Fmo2 (PMID 18765683)
- Fos, Jun (PMID 10692565)
- Hoxd9, Shox2 (PMID 20130022)
- Irf3, Irf7 (PMID 23798565)
- Mapk3, Sod1 (PMID 28836330)
- Mbd6, Onecut2 (PMID 31511937)
- Msmb, Semg1 (PMID 12151645)
- Myh7, Spp1 (PMID 17975115)
- Nr0b2, Slc29a1 (PMID 29452137)
- Nsdhl, Pnkd (PMID 29935226)
- Pdgfb, Plaur (PMID 22666406)
- Ptgs1, Ptgs2 (PMID 10607728)
- Slc2a2, Slc5a1 (PMID 15885268)
- Acox1 (PMID 10497882)
- Ahr (PMID 14575644)
- Aldh3a1 (PMID 10677587)
- Aldh7a1 (PMID 22496397)
- Aox1 (PMID 15664268)
- Aqp3 (PMID 26454884)
- Areg (PMID 16929009)
- Bmal1 (PMID 18487412)
- Calcoco1 (PMID 15383530)
- Cd68 (PMID 27713108)
- Cdkn1b (PMID 10398686)
- Csf2 (PMID 14678569)
- Ctla2b (PMID 17998272)
- Cxcl14 (PMID 26862745)
- Cxcl15 (PMID 19063610)
- Cyp1a1 (PMID 10048154)
- Cyp1b1 (PMID 10037446)
- CYP2C11 (PMID 18467041)
- Cyp2s1 (PMID 17277313)
- Entpd2 (PMID 12392715)
- Ereg (PMID 16192470)
- Fas (PMID 14718643)
- Fasl (PMID 10527913)
- Ggnbp2 (PMID 11728448)
- Gpx3 (PMID 16682824)
- Gsta1 (PMID 16243960)
- Gstt3 (PMID 20005886)
- Hsd3b1 (PMID 22889882)
- Hyal2 (PMID 19799885)
- Ifng (PMID 12819374)
- Il2 (PMID 11120824)
- Il6 (PMID 22430074)
- Mapk1 (PMID 16906519)
- Meg3 (PMID 33812962)
- Mmp12 (PMID 18606429)
- Mmp8 (PMID 24035824)
- Nat2 (PMID 18434241)
- Notch1 (PMID 10886394)
- Nppa (PMID 16120746)
- Nqo1 (PMID 10972992)
- Oat (PMID 38013089)
- Ppara (PMID 21849270)
- Ppbp (PMID 21509788)
- Prl2c2 (PMID 14514435)
- Aldh1a3 (PMID 34363983)
- Serpine1 (PMID 12111005)
- Sim1 (PMID 14660629)
- Socs2 (PMID 15371557)
- Stmn1 (PMID 20385220)
- Th (PMID 19500377)
- Tiparp (PMID 11716501)
- Tlr4 (PMID 21093581)
- Tnfsf13 (PMID 21131560)
- Tpt1 (PMID 11798171)
- Tshb (PMID 24793433)
- Vwf (PMID 39270811)
- Wnt16 (PMID 24928892)
- Xiap (PMID 31776611)
- Xpc (PMID 19428948)
- Zeb2 (PMID 24154488)

Tetrachlorodibenzodioxin results in decreased expression of mRNA:
- A2m, Aass, Abcd4, Ablim1, Acaa2, Acat1, Acnat2, Acot12, Acp2, Acsl1, Acsm3, Acss2, Adh6-ps1, Adm, Adrb2, Afm, Agtr1a, Agxt2, Aifm2, Akap12, Akr1b7, Akr1d1, Aldh5a1, Aldh6a1, Aldob, Aldoc, Amd1, Ank3, Ankhd1, Ankrd1, Ankrd23, Ankrd44, Ankrd46, Apoa4, Apof, Apon, Appl1, Aqp11, Arhgef19, Arhgef26, Arl4c, Arpc5l, Arrb2, Arrdc4, Arvcf, As3mt, Asb11, Asgr1, Aspdh, Asrgl1, Atf3, Atg12, Atl1, Atp4a, Atp7a, Avpr1a, B3gnt2, Baat, Bach2, Baiap2, Bcl2, Bcl2l11, Bend6, Bhlhe40, Bhmt2, Bicc1, Bmp6, Bmp7, Bmper, Bub3, Brix1, C1d, C1qtnf6, C1ra, C1s1, C6, C8a, Cab39l, Cadm1, Cald1, Camk2d, Ca14, Cav2, Cbs, Cbx4, Ccn1, Ccn2, Ccnt2, Cct8, Cd2ap, Cdc23, Cdc37l1, Cdk4, Cdkn2b, Cdyl, Ceacam1, Celf1, Celsr1, Ces2a, Chd1, Foxn3, Cidec, Cish, Ckap2, Clcn2, Cldn1, Cldn23, Clybl, Cmah, Cmbl, Cmpk2, Col12a1, Col14a1, Coq8a, Coq8b, Cox6b1, Cpeb2, Cpm, Cpn2, Cpne3, Cpq, Cps1, Cpsf2, Cr1l, Crat, Crct1, Creb3l3, Cryab, Csf1, Csrp2, Csrp3, Ctsf, Cul2, Cxcl10, Cyp17a1, Cyp26a1, Cyp2b10, Cyp2c38, Cyp2c68, Cyp2d10, Cyp2d22, Cyp2d9, Cyp2e1, Cyp2f2, Cyp2j5, Cyp2s1, Cyp39a1, Cyp3a41a, Cyp4f14, Cyp4f15 (PMID 19770486)
- Cyp4v3, Cyp7a1, Cys1, Dapp1, Dcaf17, Dcaf8, Dcbld2, Ddb2, Ddc, Ddit4, Ddo, Decr1, Decr2, Defb1, Derl2, Dhrs3, Dhrs4, Dkc1, Dkk1, Dlc1, Dmgdh, Dnase2a, Dnmt3b, Dop1b, Dpy19l1, Dpys, Dsg2, Dus3l, Dusp10, Ebp, Eci2, Eef1g, Efemp1, Egr2, Eif2ak3, Eif3m, Eif4a2, Eif5b, Elk4, Ell2, Elmo3, Elovl2, Elovl6, Endod1, Enpp5, Entpd8, Epb41l4b, Epha1, Ercc4, Errfi1, Esco1, Etf1, Etfdh, Etnppl, Eva1a, F10, F11, F2r, F5, F7, Fads6, Fah, Fahd2a, Fam107a, Fam107b, Fam117b, Fam124a, Fam53b, Fbxo30, Fbxo39, Fcgrt, Fem1c, Fes, Ffar4, Fgf1, Fgf21, Fgfr4, Fggy, Fhod3, Filip1l, Fjx1, Fkbp5, Fn1, Fn3k, Fst, Gadd45a, Gadd45b, Galm, Galnt11, Gamt, Gbe1, Gbgt1, Gbp6, Gch1, Gfra1, Ggt1, Gin1, Gldc, Glrx, Gm2a, Gmfg, Gnl3, Gosr1, Gpatch4, Gprin2, Gpt2, Grb14, Grem2, Grk5, Gstk1, Gstt3, Guca2a, Gulo, Gvin1, Gys2, Spta1, Hadhb, Haghl, Hao1, Hbegf, Hdac2, Hebp1, Helz, Herc6, Hgd, Hif3a, Higd1a, Hip1r, Hjv, Hmgcs2, Hpd, Hsdl2, Hspb6, Hspb8, Hyal1, Hyi, Idh2, Ifit1, Ifrd1, Ift140, Igf1, Il17rb, Il6ra, Impdh1, Inhba, Inhbe, Irf7, Itih2, Itprid2, Ivl (PMID 19770486)
- Jade1, Jag1, Jagn1, Kcnk5, Kctd5, Kctd6, Keg1, Khk, Khnyn, Kif13b, Kif18a, Kif1b, Kif2a, Kif5b, Kitl, Klf6, Klhdc7a, Klhl25, Krr1, Krt19, Lad1, Lage3, Lamp2, Larp4, Leap2, Lgals7, Lgi3, Lhfpl6, Lhpp, Lhx6, Lifr, Lox, Loxl2, Lrg1, Lrpprc, Lrrc28, Lsm8, Lurap1l, Maoa, Map1lc3b, Map2k7, Map3k4, Map3k7, Masp1, Mbd1, Mc3r, Mcub, Mef2d, Megf9, Mettl13, Mfsd2a, Mfsd6, Mga, Mgat1, Mid1ip1, Mmp15, Mphosph8, Mpzl2, Msn, Msrb2, Mtarc1, Mtch2, Mtf2, Mtfp1, Mtfr1l, Mug1, Mxra7, Myef2, Myo16, Myo1e, Myo6, Mysm1, N4bp2l1, Naa15, Naa50, Nabp1, Nap1l1, Narf, Nat8f2, Ncapd2, Ncoa4, Ndrg2, Ndufs4, Ndufv1, Neat1, Nedd8, Nek4, Nek7, Nfkbie, Nfs1, Nin, Nipal1, Nktr, Nmnat1, Nnmt, Nnt, Noct, Nolc1, Nox4, Nr1h3, Nr1i2, Nrg4, Nrp1, Nt5c2, Nufip2, Nup153, Nup50, Nup98, Nupr1, Oaf, Oat, Onecut1, Onecut2, Or51b6, Orc5, Osmr, Ostf1, Otud1, P4ha2, Pafah1b2, Pakap, Palmd, Paqr9, Pcf11, Pcolce2, Pcx, Pdk1, Pdlim2, Pdzd8, Pdzk1, Pemt, Pex5, Pfkfb1, Pfkfb3, Pfkp, Pgap2, Pglyrp2, Pgm2, Phgdh, Phkg2, Phldb2, Pigyl, Pik3ca, Pik3r1, Pip4k2b, Pip5kl1, Pipox, Pkia, Plat, Plce1 (PMID 19770486)
- Plcxd2, Plekha5, Plin4, Plin5, Plk3, Pls1, Plscr1, Pltp, Pm20d1, Poli, Polr1f, Porcn, Ppara, Ppargc1b, Ppil6, Ppm1a, Ppm1l, Ppp1r3b, Ppp1r42, Ppp3r1, Prdx2, Prepl, Prim2, Prkab2, Prkar1a, Prkra, Prlr, Prom1, Proz, Prpf19, Prpf4b, Psg19, Psip1, Psmc6, Psmf1, Pter, Ptges, Ptgfr, Ptgr1, Ptpn12, Ptpre, Pwwp3b, Pxmp4, Pygl, Qprt, Rab4a, Rad50, Rapgef4, Raph1, Rarres1, Rasgef1b, Rasl10a, Rassf3, Rb1cc1, Rbbp8, Rcan1, Rcbtb2, Retreg1, Rfesd, Rgl3, Rgs16, Rhobtb1, Rhot1, Rin1, Rlf, Rlim, Rnf144b, Rnf2, Rora, Rpe, Rpl22, Rpl5, Rpp21, Rps15, Rras2, Rrm2, Rsad2, Rspry1, Sacs, Sardh, Sav1, Sbsn, Scd1, Scp2, Scyl2, Sdc2, Sdr42e1, Sec14l4, Sec61b, Sema4g, Serpina3k, Serpina3m, Serpina3n, Serpinb6b, Serpinb9, Serpinb9c, Serpinb9g, Serpinf2, Sesn1, Setd4, Sfi1, Sfxn2, Sgk1, Shmt1, Shpk, Siae, Siah1a, Sike1, Sirt3, Ski, Skil, Slc10a1, Slc10a2, Slc16a10, Slc16a3, Slc17a2, Slc25a13, Slc25a20, Slc25a30, Slc25a32, Slc25a37, Slc25a44, Slc25a47, Slc27a2, Slc2a2, Slc30a10, Slc35e2, Slc37a4, Slc3a1, Slc40a1, Slc45a3, Slc7a2, Slco1a4, Slco2a1, Slco2b1, Slco4c1, Smyd1, Snai2, Snhg5, Snhg7, Snord22, Snrpa1, Soat1, Socs6, Sorbs1, Sorbs3, Sox6, Spata2l, Spin4, Spns2 (PMID 19770486)
- Spon2, Ssb, St3gal1, St3gal3, St3gal5, St6galnac4, St7, Stab2, Stag2, Stbd1, Whr1, Sult1a1, Sult1e1, Sypl1, Tanc2, Tax1bp1, Tbc1d15, Tbc1d20, Tcp1, Tcp11l2, Tent5a, Tesk2, Tgfbr1, Tgtp1, Thrsp, Timm8a1, Tmc6, Tmc7, Tmcc3, Tmem108, Tmem140, Tmem176b, Tmem216, Tmem37, Tmem38b, Tmpo, Tmprss2, Tns1, Topors, Tox, Tpm2, Tpm3, Tra2b, Trak2, Trap1, Treh, Trf, Trim41, Trim7, Trip6, Trmt61a, Trpm4, Tsc22d3, Tsku, Tspyl4, Tsr1, Ttc14, Ttc23, Ttc38, Ttc39c, Tufm, Tuft1, Txnip, Txnrd3, Uap1, Uba1y, Ube3a, Uck1, Ugp2, Ulk1, Uri1, Usp18, Usp34, Vac14, Vdac1, Vil1, Vwce, Washc1, Wbp1l, Wdr43, Wnt4, Wrap73, Xpo6, Yes1, Zc3h8, Zfand4, Zfand5, Zfp142, Zfp281, Zfp36l2, Zfp385b, Zfp444, Zfp568, Zfp62, Zfp697, Zfp707, Zfp84, Zfp930, Zfyve16, Zfyve21, Zkscan5, Zmat2, Znrf2 (PMID 19770486)
- Abhd2, Acad8, Acadm, Ace, Acox2, Acss3, Adamts10, Adamts4, Aebp1, Ahcyl2, Ahnak, Aifm3, Aldh2, Antxr1, Aox1, Apod, Arl6ip1, Atp11c, Atp2b3, Brwd3, Bsg, Calml4, Ca10, Ca12, Ccdc141, Cd164, Cd59a, Cd82, Cdc14b, Cdh3, Cfap126, Cfap43, Cfap44, Cfap54, Cfap65, Cfap69, Cfap70, Cgnl1, Chdh, Cldn11, Cldn2, Cldn9, Clic6, Clu, Cnp, Col1a1, Col4a3, Col4a4, Col9a3, Colec12, Cped1, Crb2, Crtap, Cspg4b, Ctnna1, Ctnnal1, Ctsd, Cul4b, Dab2, Ddr2, Defb11, Dennd2b, Dnah11, Dnah6, Dnah7b, Dnai3, Dnai4, Dock5, Dpep1, Drc7, Ecm2, Ecrg4, Elovl7, Ephx1, Epn3, Eps8l2, Erbb3, Ezr, F11r, Fam234a, Fap, Fat1, Fbln5, Fbn1, Fhad1, Fmod, Fndc3b, Folr1, Foxj1, Frem1, Frem2, Fxyd1, Gadd45g, Gas6, Gjb2, Gjb6, Gjc2, Glb1, Glb1l2, Gmnc, Gpx8, Heph, Hoatz, Hspa5, Hspg2, Ifi27, Igfn1, Iqub, Itga10, Itm2a, Itpkb, Itpr1, Itpripl1, Kat2b, Kcne2, Kcnj13, Kl, Lama5, Large2, Ldc1, Lgals3bp, Loxl1, Lratd2, Lrp6, Lrrc23, Lrrk2, Ltbp3, Lum, Mag, Mal, Man2b2, Mbp, Mcee, Mcoln3, Mdfic, Mest, Mfrp, Mgp, Mitf, Mlf1, Mog, Mycbpap, Myo1d, Myo5c, Myof, Naga, Naglu, Nek5, Nid2, Nipal4 (PMID 33956508)
- Notch2, Nt5dc1, Oca2, Ocln, Odad4, Ogn, Or51a8, Paqr5, Patj, Pbxip1, Pcolce, Pcp4l1, Pdgfd, Pdia3, Perp, Phactr2, Pla2g5, Plk5, Plscr2, Pon3, Postn, Ppfibp2, Prcd, Prelp, Prkcq, Prps2, Prr32, Ptpn14, Rassf8, Rbm47, Rd3, Rdh5, Rpgrip1l, Scube3, Sdc4, Sema3b, Serpinb1b, Serpinh1, Sfrp5, Sgk3, Sh3d19, Sh3rf2, Slc12a4, Slc13a4, Slc16a12, Slc16a4, Slc16a9, Slc22a8, Slc23a2, Slc28a3, Slc2a12, Slc31a1, Slc37a2, Slc39a12, Slc4a10, Slc4a2, Slc4a5, Slc5a3, Slc5a6, Slco1a5, Sned1, Sostdc1, Spag16, Sparc, Spata18, Spata6, Spp1, St6galnac2, Stard13, Steap1, Sulf1, Syne2, Syt9, Tbc1d2, Tbc1d9, Tc2n, Tcf21, Tcn2, Tent5c, Tgfbi, Tinagl1, Tmem123, Tmem125, Tmem237, Tmem260, Tmem72, Tpp1, Trpm3, Trpv4, Tspan2, Ttc21a, Ucp2, Ugt8a, Vamp8, Vat1l, Vwa3a, Wdr72, Wdr86, Wfdc2, Wfikkn2, Wls, Yap1, Ypel2 (PMID 33956508)
- Adam23, Adamts2, Adamts3, Adamts9, Adcy1, Adcy5, Amot, Angpt4, Angptl7, Ap1s2, Arhgap18, Arhgap20, Bcar3, Bcl2l1, Bmpr1b, Btc, C1galt1, Camk2g, Camk2n1, Card10, Carmil1, Cbarp, Ccdc85a, Ccl7, Cd47, Cd55, Cdc42ep1, Cdk6, Cdon, Cgn, Chd6, Chml, Chst1, Chst11, Cntrl, Cobl, Cotl1, Csrnp1, Ctsc, Cx3cl1, Daam1, Dab2ip, Dact3, Dclk1, Ddah2, Ddx4, Deptor, Dlg2, Dna2, Dnmt3a, Dock10, Dusp5, Dusp9, Ear1, Efna2, Efnb2, Egr3, Emb, Emp2, Entrep1, Epas1, Epha2, Epha4, Epha7, Ephb3, Erf, Esr1, Etv5, Exoc4, Exoc6, Eya4, Fat4, Fbxl7, Fgf10, Fgf18, Fgfr1, Fign, Flt1, Fmo1, Fmr1, Foxc2, Foxg1, Frzb, Fzd5, Gab2, Galnt18, Garem2, Gata2, Gata6, Gfod1, Gjb3, Gna14, Gprasp1, Gprc5b, Gramd1b, Hdac9, Hectd2, Hecw1, Hic1, Hlx, Hopx, Hoxb2, Hoxb5, Hspa12b, Icosl, Id2, Ier5l, Ifngr1, Il18rap, Il1rap, Il1rl1, Il33, Ints6, Jph1, Kcnh1, Kctd15, Klf16, Klhl29, Kmt5a, Lce3c, Lfng, Loxl4, Lrrc4, Lypd1, Mafb, Map1b, Map4k5, Mbd5, Mboat1, Met, Mex3b, Mgat5, Mical2, Mkx, Mmp17, Mpp7, Mras, Mthfd2, Mtmr7, Nectin3, Net1, Neto2, Nfic, Nkd1, Nostrin, Npas2, Npl, Npy1r, Nr6a1, Nrm (PMID 19933214)
- Nsd2, Ntf5, Nuak2, Nxph1, Nxph3, Oaz3, Osr1, Papss2, Pcdh18, Pde8a, Pdgfa, Pdlim4, Pdlim5, Pdzd2, Plac9, Plcl1, Plekhg2, Plekhg3, Plxdc2, Podxl, Ppl, Ppp1r3c, Ppp2r2b, Ppp3cc, Prkg2, Prokr1, Prr15, Psd3, Pstpip1, Ptprj, Rab3il1, Rasal2, Rasgrp3, Rgmb, Rgs17, Rhobtb3, Rif1, Ror1, Rps6ka3, Rps6ka5, Rspo3, Rufy3, S1pr3, Selp, Sema3a, Sema3d, Sema3e, Sema6a, Serpinb8, Serpini1, Sfmbt2, Sfswap, Sgtb, Sh2d4a, Shroom3, Sik1, Sik2, Slc12a2, Slc1a3, Slc39a8, Slc43a2, Smad6, Smad7, Smtn, Sncaip, Socs5, Sorbs2, Spire2, Sprr1a, Srp54a, Star, Stk39, Stxbp6, Styk1, Tcf23, Tdrkh, Tec, Tef, Tes, Tfeb, Tgfa, Tgfb2, Tigd3, Tle3, Tmcc2, Tnfrsf21, Trib1, Trim8, Ttc7, Ttc7b, Ttyh2, Ubox5, Unc13c, Ust, Wipf3, Wnt5b, Wnt9a, Wt1, Wwc1, Zbtb46, Zfp185, Zfp618 (PMID 19933214)
- Abhd17a, Acsf2, Actn1, Acy3, Adam34, Agpat4, Agtr1b, Akr1c6, Alkbh7, Alpk3, Amd-ps6, Ankrd22, Ap2a2, Apba3, Aqp1, Arf3, Arg1, Atox1, Atp5mf, Bcam, Best2, Bloc1s3, Bok, Btbd2, C8g, Calcr, Ccdc12, Ccin, Cda, Cdc34, Cdc42se1, Cer1, Chchd10, Chrna1, Chst15, Cimap1a, Cldn8, Cnksr1, Cox5b, Cox7a1, Cox7a2, Cry2, Csnk2b, Cstf1, Cyb5r3, Cyc1, Cycs, Cyp2a12, Cyp2c40, Desi1, Dhdds, Dmap1, Dnah3, Dnpep, Dph3b-ps, Dtx2, Dusp1, Dusp14, Eaf1, Eci1, Ecsit, Ect2l, Efs, Eif2b5, Eif4a3, Emilin3, Eno3, Epb41l1, Epdr1, Fermt1, Fxyd3, Fxyd6, Fzd7, G6pdx, Gpr101, Gpr61, Grwd1, Hhatl, Hras, Hsd3b1, Hspbp1, Ier2, Ift52, Igkv1-117, Insm2, Kif6, Klf1, Klhl31, Klk1b9, Klra8, Krtap10-10, Lce1h, Lgi1, Lmtk2, Lzts2, Mall, Mars1, Marveld2, Mcat, Mcrs1, Med9, Mfge8, Mir16-2, Mlycd, Mmp3, Mrpl19, Mrpl2, Mrpl43, Mrps2, Mrps26, Msra, Msto1, Mtmr12, Mup1, Myh14, Myl10, Ndufa8, Ndufaf1, Ndufb7, Ndufc1, Ndufc2, Ndufs8, Nedd9, Nelfb, Nelfe, Nfkbib, Nipal2, Nkx1-2, Nle1, Nodal, Nt5e, Ogg1, Olfr242, Or14c39, Or14c46, Or1f19, Or2d3, Or2p2, Or4a79, Or4c101, Or4c122, Or4f14d, Or4p23, Or51a25, Or51f1, Or52r1, Or5ak25, Or5ap2, Or5d18, Or5h22 (PMID 21354282)
- Or5p51, Or5p58, Or5w11, Or6c217, Or8b44, Or8k37, Or8s5, Or9g3, Or9s27, Ovch2, P3h2, Padi3, Parp16, Pes1, Pgam2, Pgam5, Phb1, Phldb3, Pias4, Pip, Plaat3, Plekhj1, Plpp2, Poc1a, Prl7a2, Psmb3, Ptdss2, Pycr2, Rab25, Rab35, Rab37, Rabggta, Rad9a, Rgs3, Rpl7l1, Rpp14, Sap30bp, Sdhc, Serpinb3a, Sf3a2, Sfn, Sh2d3c, Skint11, Skint9, Slc25a10, Sly, Snu13, Spint2, Spout1, Srprb, Stfa1, Svs3b, Szrd1, Tas2r102, Tas2r105, Tas2r119, Tas2r129, Tbc1d17, Tbc1d7, Tbx1, Tdpoz1, Tex12, Tex13a, Tfpt, Tgm1, Tjp2, Tlcd3a, Tmed1, Tmem14c, Tmx2, Tnnc1, Tom1, Tomm40l, Tph1, Trappc3, Trdn, Trmt112, Trpt1, Tsen34, Tspan10, Tubg2, Tulp1, Tusc2, Txnl4a, Ubl7, Ugt2b38, Vmn1r14, Vmn1r205, Vmn1r4, Vmn1r62, Vmn2r4, Vmn2r-ps57, Wdr74, Yju2, Zbtb8b, Zc3hc1, Zfp280b, Zfp750 (PMID 21354282)
- Abhd16a, Acvr1b, Adamts5, Adgrf5, Adgrl3, Akr7a5, Akt2, Alcam, Alg1, Alg12, Alk, Apbb3, Ar, Arfgef3, Arg2, Arhgdia, Arl4d, Armc8, Arrdc2, Asah2, Atp5mc1, Atp6v0b, B2m, Bckdha, Bcl11b, Bgn, Btbd6, C1qb, Cacna1c, Camkk2, Carhsp1, Ccdc24, Cdc42ep3, Cdkn1c, Cemip2, Cenpx, Cercam, Cfl1, Chmp7, Colgalt1, Cplx1, Cpne8, Cstb, Ctxn1, Cuta, Cyth2, Dct, Dedd2, Dexi, Dock4, Dusp7, Efhd1, Efr3b, Eif4e3, Elob, Exog, Fbxo7, Fis1, Flot2, Fundc1, Gabbr1, Gdi1, Gla, Gne, Grb2, Grcc10, Grina, Gstm3, Gstp1, Hcfc1r1, Hdac5, Hlf, Hnrnpc, Hps4, Igfbp4, Il1r1, Imp4, Inpp5f, Insm1, Itm2c, Kcnip3, Kif3c, Klf15, Klf7, Klhdc3, Lamtor2, Lhfpl2, Limd2, Lysmd4, Maf, Man1b1, Mapk8, Mapk8ip2, Mcl1, Med18, Mef2c, Mfap2, Slc60a1, Mgll, Mob3a, Myt1l, Ncam1, Ndufs7, Negr1, Nherf2, Nop10, Npepl1, Npy, Oaz1, Oprm1, Orai1, Os9, Pak1, Pcdhb16, Pcdhb20, Pcnx2, Pcyt2, Pde7b, Pdlim7, Pdxp, Pgls, Phldb1, Pik3cd, Pik3r2, Pisd, Pla2g6, Pnkd, Pnma2, Polr2i, Polr2l, Polrmt, Pou6f1, Ppp1r11, Pqbp1, Prmt3, Prtn3, Ptprs, Rab2b, Rab3c, Rbfox2, Rbm4, Rbx1, Rdh9, Rhbdl3, Rhebl1, Rnf214, Rnf5, Rpl23a, Rpl27a, Rpl35 (PMID 19465110)
- Rpl37, Rps10, Rps21, Rps26, Rtn4, Scamp3, Scnm1, Scrt1, Selenow, Septin6, Sf3b4, Slc11a2, Slc25a23, Slc25a39, Slc29a4, Slc44a2, Snrpa, Snrpb, Snrpc, Sntb2, Snx3, Sptbn1, Srr, St8sia3, Stmn4, Stub1, Stx1a, Stx3, Suds3, Surf2, Sv2a, Syngr3, Synpo2, Syp, Tagln2, Tcf7l2, Tdrd9, Tecr, Tgfb1i1, Tle4, Tlnrd1, Tm9sf4, Tmem109, Tmem130, Tmem132a, Tmem147, Tmem19, Tmem208, Tmod3, Tmsb10, Tnfrsf12a, Tra2a, Treml1, Trim37, Trio, Tsc22d4, Tspan13, Tub, Ube2f, Unc45a, Vav3, Wars1, Wsb2, Yeats4, Ypel3, Zfp213, Zfp385a, Zfp414, Zfp46, Zfp668, Zhx3 (PMID 19465110)
- Abcb11, Abi3bp, Abl1, Abtb2, Adgrf1, Adh4, Afdn, Amigo2, Angptl2, Ankrd2, Arhgap21, Arhgap24, Arhgef11, Aspg, Atp6v0d2, Bmp1, Ca1, Cdk5rap3, Ces3b, Chic1, Chrna4, Chsy3, Cib3, Cilk1, Clec2d, Cobll1, Cpne2, Creb3l2, Crip2, Cul7, Cux2, Cyp3a59, Dact2, Diaph1, Dis3l2, Dnajb11, Dnmbp, Dpp9, Dpy19l3, Ecm1, Ednra, Eepd1, Eng, Enho, Enpp3, Esp4, Fam13a, Fam168a, Fam20a, Fam20c, Fam3c, Fam89a, Farp1, Foxk1, Fzd8, Gab1, Gabbr2, Gas7, Gcnt4, Ggt6, Gjc3, Gls2, H2-Q1, Hdac6, Heatr5b, Herc2, Hlcs, Hs6st1, Hsd3b2, Hsp90b1, Hykk, Hyou1, Ift172, Igfbp2, Ighv1-82, Itga3, Itga8, Itpr2, Klf12, Kmt5c, Lepr, Lima1, Lipe, Llgl2, Lrig1, Lrit1, Lrit2, Lrp10, Lrrc20, Map3k13, Marveld1, Mbd6, Mcc, Mfhas1, Slc68a1, Midn, Mink1, Mlxipl, Mob3b, Mpdz, Mpnd, Myh10, Neb, Nr1d1, Nr4a1, Nrbp2, Ntrk2, Ogfrl1, Or5d45, Pacsin3, Pard3, Pcdhgb2, Pcif1, Pcsk5, Pde3b, Pde9a, Pdia4, Pdia5, Pdia6, Pecr, Peg10, Pgrmc2, Pigq, Pla1a, Plcb1, Pnpla6, Podn, Ppm1k, Ppp1r1b, Ppp2r5a, Proca1, Prr14, Prr16, Pth1r, Ptms, Ptpn23, Ptprf, Ptprg, Pxdc1, R3hdm1, Rab3d, Rapgef1, Rara, Rbm6, Repin1, Rfng, Rnf123, Rtn4rl1, S1pr5, Scara3 (PMID 26290441)
- Sec24c, Serpina11, Shank2, Slc10a5, Slc13a5, Slc17a9, Slc22a23, Slc22a26, Slc22a30, Slc25a35, Slc25a48, Slc26a1, Slc36a1, Slc39a14, Slc44a1, Slc47a1, Slc4a4, Smpd4, Snora20, Snrnp200, Snx32, Sort1, Spata13, Sptbn2, Srcap, St6galnac6, Sucla2, Sulf2, Susd4, Svil, Syne4, Syt3, Sytl1, Tbc1d24, Tcea3, Tfcp2l1, Thrb, Tle6, Tlr5, Tmeff2, Tmem150a, Tmem25, Tmem266, Tmem63a, Tmem98, Tmie, Tpbgl, Tpcn1, Tpst1, Trp53inp2, Tsc1, Tspan9, Ube2u, Vgll4, Vmn1r59, Vps13c, Wdfy3, Wdr81, Wfdc21, Zdhhc18, Zfhx2, Zfp358, Zfpm1, Znrf1 (PMID 26290441)
- Abca1, Abcb10, Abcb6, Abcb7, Abcg2, Abcg8, Acaa1b, Acacb, Acer3, Acsl5, Acsl6, Agmo, Agpat2, Alas2, Aldh1a1, Aldh8a1, Amacr, Ambp, Ang, Apoa2, Apoc3, Apol10a, Aqp8, Arsg, B3galt1, B4galnt1, Bdh2, Bhmt, Cept1, Cers2, Chka, Chkb, Ciao3, Colgalt2, Cpox, Crls1, Cubn, Cyb5b, Cybrd1, Cyp21a1, Cyp21a2-ps, Cyp27a1, Cyp2a22, Cyp2c23, Cyp2c29, Cyp2c37, Cyp2c39, Cyp2c50, Cyp2c53-ps, Cyp2c54, Cyp2c67, Cyp2c69, Cyp2d11, Cyp2d12, Cyp2d26, Cyp2d34, Cyp2d40, Cyp2d41-ps, Cyp2g1, Cyp2j6, Cyp2j8, Cyp2j9, Cyp2r1, Cyp2u1, Cyp3a16, Cyp3a25, Cyp3a44, Cyp3a57, Cyp4a12a, Cyp4a12b, Cyp4a32, Cyp4b1, Cyp4f13, Cyp4f17, Cyp4f39, Cyp51, Cyp7b1, Dhcr24, Dhrs9, Dolk, Eif2ak1, Elovl3, Etnk2, Fdft1, Flvcr2, Fth1, Ftl1, Gpat4, Gpx2, Gstm7, H2-DMa, H2-Eb1, H2-Oa, H2-Ob, Hamp, Hba-a2, Hfe, Hif1an, Hmox2, Hnf1a, Hpx, Hrg, Hsd17b2, Isca2, Lcat, Lcn12, Lpcat3, Lrp2, Lrtm1, Mir122, Mogat2, Mpo, Mup5, Mup7, Nat1, Ndfip1, Neo1, Nfe2l1, Nfu1, Ngb, Npc1l1, Nsdhl, Nubp1, Orm1, Orm3, Pex2, Prdx1, Prkab1, Prkag1, Prkag2, Ptgds, Ptges2, Nectin1, Rab11b, Rdh16, Rhbg, S100a9, Saa4, Samd8, Scara5, Scarb1, Selenbp2, Selenoi, Serinc5, Sfxn1, Sfxn5, Sigmar1, Slc15a4, Slc25a38, Slc39a5 (PMID 28213091)
